Organism: Alcaligenaceae
Source: RegPrecise 3
Regulator type: Transcription factor
Genomes: Bordetella petrii DSM 12804 (9 genes); Bordetella avium 197N (7 genes)
Most common sites: GCTGGTGTACAAGT, GCTTGTATACAAGT, ACTTGTATACAAGC, ATCGGTATACAAGC, ACATGTATACCACT

Regulated gene orthologs, most conserved first:
- ucaB (Allophanate hydrolase (EC 3.5.1.54)): 2 of 2 genomes (Bpet0294, BAV0804)
- BAV2585 (Transcriptional regulator, GntR-family): 2 of 2 genomes (Bpet0292, BAV2585)
- BAV0996 (Amidase): 1 of 2 genomes (Bpet0288)
- urtA (Urea ABC transporter, urea binding protein UrtA): 1 of 2 genomes (Bpet0295)
- urtB (Urea ABC transporter, permease protein UrtB): 1 of 2 genomes (Bpet0296)
- urtC (Urea ABC transporter permease UrtC): 1 of 2 genomes (Bpet0297)
- urtD (Urea ABC transporter ATP-binding protein UrtD): 1 of 2 genomes (Bpet0298)
- urtE (Urea ABC transporter ATP-binding protein UrtE): 1 of 2 genomes (Bpet0299)
- ucaA (Urea carboxylase (EC 6.3.4.6)): 1 of 2 genomes (Bpet0293)
- BAV2580 (ABC transporter substrate binding protein, periplasmic component): 1 of 2 genomes (BAV2580)
- BAV2581 (ABC transporter, permease protein): 1 of 2 genomes (BAV2581)
- BAV2582 (ABC transporter ATP-binding protein): 1 of 2 genomes (BAV2582)
- gatA (amidase AtzE family): 1 of 2 genomes (BAV2584)

Regulog: BAV2585 - Alcaligenaceae
Biological process: Nitrogen metabolism
Regulator family: GntR/Others
